gart (ZFIN:ZDB-GENE-000616-14)
Organism: Danio rerio
Type: Gene Ontology causal activity model

Annotated activities:
- gart acts causally upstream of or within camera-type eye development [mutant phenotype: PMID 19570845]
- gart acts causally upstream of or within pigmentation [mutant phenotype: PMID 19570845]
- gart acts causally upstream of or within chordate embryonic development [mutant phenotype: PMID 19570845]